Organism: Homo sapiens
Type: enzyme
EC: 2.7.11.1
General function: Involved in protein kinase activity
Specific function: ATP + a protein = ADP + a phosphoprotein
Domains: Pkinase (PF00069)

## Associated metabolites
Adenosine triphosphate; ADP

## Gene Ontology
Function: adenyl ribonucleotide binding; protein serine/threonine kinase activity; protein kinase activity; atp binding; binding; adenyl nucleotide binding; purine nucleoside binding; nucleoside binding; kinase activity; transferase activity, transferring phosphorus-containing groups; transferase activity; catalytic activity
Process: cellular metabolic process; phosphorus metabolic process; phosphate metabolic process; phosphorylation; metabolic process; protein amino acid phosphorylation

## References
PMID 15489334, PMID 17344846, PMID 6287464

Protein: Proto-oncogene serine/threonine-protein kinase mos (gene MOS, UniProt P00540, HMDBP01318, locus 8q11); also called Oocyte maturation factor mos, Proto-oncogene c-Mos